Organism: Desulfovibrio desulfuricans (strain ATCC 27774 / DSM 6949 / MB)

Sub-pathway: (S)-tetrahydrodipicolinate from L-aspartate
Step 4 of 4: 4-hydroxy-tetrahydrodipicolinate reductase, gene dapB (Ddes_1424), UniProt B8J0P9, EC 1.17.1.8
  (S)-2,3,4,5-tetrahydrodipicolinate + NAD(+) + H2O = (2S,4S)-4-hydroxy-2,3,4,5-tetrahydrodipicolinate + NADH + H(+) [RHEA:35323]
  (S)-2,3,4,5-tetrahydrodipicolinate + NADP(+) + H2O = (2S,4S)-4-hydroxy-2,3,4,5-tetrahydrodipicolinate + NADPH + H(+) [RHEA:35331]
  Location: Cytoplasm
  Evidence for the pathway: by sequence model

Sub-pathway: LL-2,6-diaminopimelate from (S)-tetrahydrodipicolinate (aminotransferase route)
Step 1 of 1: LL-diaminopimelate aminotransferase, gene dapL (Ddes_1151), UniProt B8IZX8, EC 2.6.1.83
  (2S,6S)-2,6-diaminopimelate + 2-oxoglutarate = (S)-2,3,4,5-tetrahydrodipicolinate + L-glutamate + H2O + H(+) [RHEA:23988]
  Cofactors: pyridoxal 5'-phosphate
  Evidence for the pathway: by sequence model

Sub-pathway: DL-2,6-diaminopimelate from LL-2,6-diaminopimelate
Step 1 of 1: Diaminopimelate epimerase, gene dapF (Ddes_1150), UniProt B8IZX7, EC 5.1.1.7
  (2S,6S)-2,6-diaminopimelate = meso-2,6-diaminopimelate [RHEA:15393]
  Location: Cytoplasm
  Evidence for the pathway: by sequence model

Pathway: L-lysine biosynthesis via DAP pathway (amino-acid biosynthesis) in Desulfovibrio desulfuricans (strain ATCC 27774 / DSM 6949 / MB).
